MTRNR2L8 (MT-RNR2-like 8)
Signalling relations curated in SPIKE. Organism: Homo sapiens.

- Member of: Humanin (family)